Left side:
- (2E,6E)-farnesyl diphosphate [2-trans,6-trans-farnesyl diphosphate(3−)]: CHEBI:175763; formula C15H25O7P2, charge -3; SMILES CC(C)=CCC/C(C)=C/CC/C(C)=C/COP(=O)([O-])OP(=O)([O-])[O-]
- H2O [water]: CHEBI:15377; formula H2O, charge 0; SMILES O
Right side:
- africanol: CHEBI:234485; formula C15H26O, charge 0; SMILES C[C@H]1CC[C@H]2[C@]3(C)C[C@@H]3CC(C)(C)C[C@@]12O
- diphosphate [diphosphate(3−)]: CHEBI:33019; formula HO7P2, charge -3; SMILES O=P([O-])([O-])OP(=O)([O-])O
Reaction SMILES (left to right): CC(C)=CCC/C(C)=C/CC/C(C)=C/COP(=O)([O-])OP(=O)([O-])[O-].[H]O[H]>>[H][C@@]12CC(C)(C)C[C@@]3(O)[C@@H](C)CC[C@@]3([H])[C@]1(C)C2.O=P([O-])([O-])OP(=O)([O-])O
Status: approved, chemically balanced.

Enzymes curated in Swiss-Prot (1 proteins, 1 organisms):
- Amphichorda felina (Entomopathogenic fungus) (Beauveria felina): Africanol sesquiterpene cyclase ifeA (P9WEE7; physiological direction left-to-right; experimental; PMID:39915105)

Literature: PMID:39915105

These participants make up RHEA:85623: (2E,6E)-farnesyl diphosphate + H2O = africanol + diphosphate
